Interactions between CsA and CMV
Cyclophilin A as a target in the treatment of cytomegalovirus infections. Ashwaq A Abdullah, et al. Antivir Chem Chemother. 2018;26:2040206618811413. PMC6243413, F4

Interactions between CsA and CMV. The pathway shows the immunosuppressive property of CsA. The drug activates CMV infection within 24 h and shows antiviral properties after repeated doses. Adapted with permission from Kawasaki et al.366CMV: cytomegalovirus; CsA: cyclosporin A; IE2: intermediate early protein 2.
